RGL1
Organism: Homo sapiens
Identifier: Q9NZL6
Protein name: Ral guanine nucleotide dissociation stimulator-like 1

Regulation collected from pathway and interaction resources:
1. Signalling regulators without a cited paper, each activates RGL1: RRAS2 [KEGG]
2. AR (Androgen receptor) regulates transcription of RGL1 [HTRIdb; PMID 20610535]
3. FOXP3 (Forkhead box protein P3) regulates transcription of RGL1 [HTRIdb; PMID 20554955]
4. Binding partners, no direction known: HRAS [DIP, HINT, HPRD, IntAct, SPIKE; PMID 24441586, 33961781, 10545207, 20936779, 17145710]; RAP2A [HINT, HuRI; PMID 33961781]; RIT1 [HPRD, SPIKE; PMID 10545207, 17145710]; RIT2 [HPRD, SPIKE; PMID 10545207, 17145710]

Intercellular roles and location: intracellular